Target: TYMSOS
Organism: Homo sapiens
Identifier: Q8TAI1
Protein name: TYMS opposite strand protein

Regulation collected from pathway and interaction resources:
HIF1A (Hypoxia-inducible factor 1-alpha) regulates transcription of TYMSOS [HTRIdb; PMID 19828020]
Small molecules without a cited paper, each acts on TYMSOS: 30323, 3385, 36462, 41867, 5865, 60838, 60953, 6253, 667490 [CancerDrugsDB]
Binding partners, no direction known: MDFI [HPRD, IntAct; PMID 16189514, 25416956]